Organism: Homo sapiens

Regulation collected from pathway and interaction resources:
- AR (Androgen receptor) regulates transcription of [this gene product] [HTRIdb; PMID 20610535]
- FOXO1 (Forkhead box protein O1) represses transcription of [this gene product] [TFactS; PMID 16492665]
- FOXP3 (Forkhead box protein P3) regulates transcription of [this gene product] [HTRIdb; PMID 20554955]
- hsa-miR-1-3p targets the mRNA of [this gene product] [miRTarBase; PMID 31765945]
- hsa-miR-206 targets the mRNA of [this gene product] [miRTarBase; PMID 23921124]

Intercellular roles and location: intracellular, transmembrane

Target: GPD2
Identifier: P43304
Protein name: Glycerol-3-phosphate dehydrogenase, mitochondrial